(GalNAc)2(GlcA)1(LIdoA)1(S)3 (cpd21733) in ModelSEED biochemistry

KEGG G13041

Formed in:
- H2O <=> (GalNAc)2(GlcA)1(LIdoA)1(S)3 (rxn39874)
Consumed in:
- H2O + (GalNAc)2(GlcA)1(LIdoA)1(S)3 <=> Sulfate + (GalNAc)2(GlcA)1(LIdoA)1(S)2 (rxn39875)